A mathematical model

Compartments: Infected cell (size 1); CD4+to Th17 (size 1); Macrophage (size 1); NUCLEUS (size 1); ENDOPLASMIC RETICULUM (size 1); GOLGI COMPLEX (size 1)

Species
- LPG [Infected cell]: symbol mw9d20c481_4a3d_42a5_b526_167ce449298b; initial 1000; fixed
- TLR: symbol mwc0182ee7_4ec3_4849_a8d5_601287219f3e; in Infected cell; initial 1000; fixed
- LPG-TLR complex [Infected cell]: symbol mw3d4055f8_c490_4463_911f_eed820b1323c; initial 1000
- MyD88 [Infected cell]: symbol mwc4164d07_8269_4b39_b8af_6c1b22eee1ea; initial 3980
- IRAK1/4 [Infected cell]: symbol mw21d5a961_4d66_4509_88cd_c983fa74e314; initial 2000
- TRAF6 [Infected cell]: symbol mw4ec18c18_5439_4f8f_85f4_f5ef8b21cbf4; initial 2000
- TAK1 [Infected cell]: symbol mwaf1ac248_ce03_4603_9d65_1fe21c3c7ae1; initial 2000
- NEMO complex [Infected cell]: symbol mw184ca6f3_fdbe_4e73_99b7_0dcc8c39b4d1; initial 2000
- NF-kB: symbol mwd598b19c_0dda_486b_bf9e_217916c9918c; in Infected cell; initial 0
- Inflammatory cytokine genes: symbol mw59e9a69c_9c85_4b20_94c5_a5ffa6d7b713; in Infected cell; initial 6000
- IL6: symbol mw6a715e2c_18b5_4c9e_99a9_03f6db8df88b; in Infected cell; initial 3980; fixed
- IL1B: symbol mw681d078a_60bc_4519_a039_a1a7c345ba67; in Infected cell; initial 3980; fixed
- IL23: symbol mw63cfcf49_9525_4440_927a_38b5832c0ad9; in Infected cell; initial 3980; fixed
- IL-1R: symbol mwc691fb70_2e1b_49e4_be68_ed2e61b08bb7; in Infected cell; initial 3980; fixed
- IL-1 complex: symbol mwdaa3b230_65a4_4f6a_9efa_4c5468ded48b; in Infected cell; initial 3980
- IL23R-IL12RB: symbol mwdeee7f1c_e7d9_45e9_87ed_e0599f31d1c6; in CD4+to Th17; initial 3980; fixed
- IL23 complex: symbol mw2a5d17dd_4bae_4313_a13d_2c1dca5bff84; in CD4+to Th17; initial 3980
- JAK2/TYK2 [CD4+to Th17]: symbol mw056d4ad1_aaff_4844_acab_fe481e106c34; initial 3980
- ILR-GP130: symbol mw97a57c40_7f69_4311_afc4_800142b23283; in CD4+to Th17; initial 3980; fixed
- IL6 complex [CD4+to Th17]: symbol mw6a02b25f_0855_4423_b8ed_801f29212723; initial 3980
- JAK1/2 [CD4+to Th17]: symbol mwf868cce4_2922_45c6_a199_4b77b42d517a; initial 3980
- STAT3 [CD4+to Th17]: symbol mw045504af_d642_4f87_87e3_1ae613c9a12c; initial 3989
- rorgt Gene: symbol mwb9c3e066_124d_4aa6_9387_b490d5549814; in CD4+to Th17; initial 3989
- RORgt: symbol mwd1eb7e7c_5c90_4b7e_a0ca_21c9fc6d6572; in CD4+to Th17; initial 3989
- IL17 gene: symbol mw5d0b1b89_ddcc_402b_9f5e_704fe85c5cd1; in CD4+to Th17; initial 3989
- IL-17A/F: symbol mw6de6416f_3bf9_4fee_a8d6_70f2330f6c2a; in CD4+to Th17; initial 3989; fixed
- SATB1 [CD4+to Th17]: symbol mw288646e6_57db_4d28_9cff_e90d737852e2; initial 4000
- BHLEHE40 [CD4+to Th17]: symbol mwd5b51bcf_7a31_4b3e_9616_215940d20584; initial 4000
- GMCSF [CD4+to Th17]: symbol mw2c8d1763_7e3d_43fa_b6c3_72a79c01a9a7; initial 4001
- IL6R-GP130: symbol mwc600e32e_1693_434c_b94e_572a15b12bb8; in Macrophage; initial 3980; fixed
- IL6 complex [Macrophage]: symbol mwbfd72533_ff72_4fde_9c26_fb9b0942b8cb; initial 3980
- IL-17RA/C: symbol mw4f5ea994_cce2_4945_818b_f7d0dd04bb30; in Macrophage; initial 3989; fixed
- IL-17 complex: symbol mwa03ffd43_de5f_429b_9511_5706e7de8c59; in Macrophage; initial 4009
- ACT1: symbol mw4fbdfb92_28dc_483a_81ec_369aff30f8a1; in Macrophage; initial 4009
- TRAF6 [Macrophage]: symbol mw6e2492eb_316f_4b5c_bcc1_d32f89ee6eec; initial 6009
- TAK1 [Macrophage]: symbol mwe8642a1f_3bd7_45c3_9495_530071000d17; initial 4009
- NEMO complex [Macrophage]: symbol mwb1a3ff05_40b3_47af_8458_3596f68110d6; initial 4009
- MAPKK3: symbol mwad9843c7_7f06_46ab_a583_a74252c53fdd; in Macrophage; initial 4009
- MEK1/2: symbol mwff7c2740_1910_4ea5_beb4_410ff8d02a62; in Macrophage; initial 4009
- ERK: symbol mw3efb1518_72f1_43cf_8a19_d206d8046ad8; in Macrophage; initial 4009
- SPHK: symbol mw592789ff_3b7c_48ae_88a0_54e093278e61; in Macrophage; initial 1000
- JAK1/2 [Macrophage]: symbol mwc02c7a67_e43e_4160_979d_82ac22ddcc24; initial 0
- STAT3 [Macrophage]: symbol mw7df0d9f9_f3bb_422a_98e5_d498c758666b; initial 3980
- S1PRS: symbol mw75cfcc52_1776_442c_9cc2_81a1b8d004e3; in Macrophage; initial 1000
- GMCSF [Macrophage]: symbol mwedb93e5c_45dc_40a7_8316_d1c09ebd5f22; initial 2000
- IL-1B: symbol mw6e53ad19_c84f_4444_b7fd_53e6b9aad9c5; in Macrophage; initial 1000
- IL-6: symbol mw2ce3f6c3_2bec_4e04_a034_8dd670d50ba4; in Macrophage; initial 1000
- CXCL: symbol mwf6a847c6_3125_42dd_940e_3f14d53dfd10; in Macrophage; initial 1000
- IL-23R: symbol mw40e4d9d9_af4e_4075_a4a8_019e8c1cf732; in Macrophage; initial 3980; fixed
- IL23-complex: symbol mw81fe5830_a9d5_4fe8_9d47_35a293e2fc79; in Macrophage; initial 3980
- JAK2/TYK2 [Macrophage]: symbol mwf863aa21_e9e5_4765_bf2b_2714e3a687f1; initial 3980; fixed
- SATB1 [Macrophage]: symbol mw8ae0d5fe_2e68_4226_a9f9_3445fa52fdf5; initial 3980
- Sphingosine [Macrophage]: symbol mw98f6709a_0d7c_4570_8af7_34f4b057f383; initial 1005
- Sphingosine-1-phosphate: symbol mw6ad0dfb2_3c8b_4405_a9b7_81c89fd83898; in Macrophage; initial 1004
- LPG [Macrophage]: symbol mw9a48af96_ca77_4b94_b394_58552a4f2d88; initial 1000; fixed
- TLR4/6: symbol mw41589809_7023_4ee7_ac48_ed11011331c1; in Macrophage; initial 1000; fixed
- LPG-TLR complex [Macrophage]: symbol mw19dd07d5_cc6e_4916_a727_50825b1f57e5; initial 1000
- MyD88 [Macrophage]: symbol mwc80570be_624b_47af_9512_bd0e42b2896e; initial 1004
- IRAK1/4 [Macrophage]: symbol mw18358dfa_4279_4c36_903a_e237d66e1e5f; initial 2000
- SOCS3: symbol mw9c79433e_b104_4aab_9cb4_52a4c9044929; in Macrophage; initial 10000
- Controlled cytokine signaling: symbol mwe74edf72_b0ea_4241_b619_a36f8555fe43; in Macrophage; initial 10000; fixed
- NF-KB: symbol mwbfac5ec1_4c9d_47ff_847c_4427acae0917; in NUCLEUS; initial 4008
- AP1: symbol mwadf9d427_227d_44b4_b66e_1441b5b3c62c; in NUCLEUS; initial 4010
- C/EBP BETA: symbol mwae7db0fb_a021_43a5_9437_75f229026a09; in NUCLEUS; initial 4009
- SPHK gene: symbol mw74a3ab89_e2b4_42ea_82ee_0f387b68b783; in NUCLEUS; initial 1000
- STAT3 [NUCLEUS]: symbol mwfab7fe09_271f_4dc3_ba27_5685be6f643c; initial 3980
- S1PR Gene: symbol mw01b1f808_4a61_44b2_a2df_12b0723f937b; in NUCLEUS; initial 1000
- Inflammatory Cytokine Gene: symbol mw86b4d224_0c26_4aac_948b_1d5376468081; in NUCLEUS; initial 1000
- SATB1 [NUCLEUS]: symbol mw417f55b1_9731_4cf3_9780_c7cd297bab4b; initial 3980
- BHLEHE40 [NUCLEUS]: symbol mw1fd92019_ce28_4146_9c29_941cf8f14972; initial 1000
- SOCS3 gene: symbol mw42673dd0_509b_467b_8036_039ab06d974d; in NUCLEUS; initial 10000
- Serine+palmitoyl-Co-A: symbol mw3df35cc3_1f58_463e_a9e6_7ce35aad6ba5; in ENDOPLASMIC RETICULUM; initial 1000
- SPT: symbol mwb5058dcb_3588_4543_a000_d15a3d1466d8; in ENDOPLASMIC RETICULUM; initial 1000
- 3-Ketosphinganine: symbol mwb30f7ca3_4a0d_458d_a3a0_3f019e887e2d; in ENDOPLASMIC RETICULUM; initial 1000
- Sphinganine: symbol mw7a1296b3_80f3_4b0b_bda8_77e3e9e1271f; in ENDOPLASMIC RETICULUM; initial 1000
- KDSR: symbol mwfe76f1a9_e30c_45cb_a4fa_c7682b6e7c5f; in ENDOPLASMIC RETICULUM; initial 1000
- Dihydroceremide: symbol mwe004ba81_b923_47cf_8363_221a93725f9f; in ENDOPLASMIC RETICULUM; initial 1000
- DEGS: symbol mwf19d6543_59f7_4f53_a49f_6ba050872630; in ENDOPLASMIC RETICULUM; initial 1000
- Ceremide [ENDOPLASMIC RETICULUM]: symbol mw25e9903a_aebf_4af6_9428_c532cc75d779; initial 1000
- CS: symbol mw26c35df8_87bc_461d_bce4_e120e2cde55a; in ENDOPLASMIC RETICULUM; initial 1000
- Ceremide [GOLGI COMPLEX]: symbol mw384fe390_9748_40ad_8647_33bb105de42c; initial 1000
- Sphingosine [GOLGI COMPLEX]: symbol mwde3a223c_bb7c_43b1_85d1_327ef467c686; initial 1005
- CDase: symbol mw7c48e1fb_d930_42c8_8a32_908b3ffc2ab2; in GOLGI COMPLEX; initial 1000

Reactions
1. reaction_1: LPG [Infected cell] + TLR => LPG-TLR complex [Infected cell]
   rate = mwb3dad825_d267_4e98_89d0_b94067eeb0fe * mw9d20c481_4a3d_42a5_b526_167ce449298b * mwc0182ee7_4ec3_4849_a8d5_601287219f3e
   with mwb3dad825_d267_4e98_89d0_b94067eeb0fe (kForward1) = 1e-05 1/(molecule*second)
2. reaction_5: TRAF6 [Infected cell] => TAK1 [Infected cell]
   rate = mw0fbe892a_17f9_4476_ae6a_e29d7942546d * mw4ec18c18_5439_4f8f_85f4_f5ef8b21cbf4 / (mw551ee3b2_71c5_40cf_a38e_f204e4c5ba21 + mw4ec18c18_5439_4f8f_85f4_f5ef8b21cbf4)
   with mw0fbe892a_17f9_4476_ae6a_e29d7942546d (Vm) = 20.1 molecule/second, mw551ee3b2_71c5_40cf_a38e_f204e4c5ba21 (Km) = 10.05 molecule
3. reaction_6: TAK1 [Infected cell] => NEMO complex [Infected cell]
   rate = mw82ec0b64_de6b_44d3_812c_73a90251951b * mwaf1ac248_ce03_4603_9d65_1fe21c3c7ae1 / (mw8f8de100_f49f_4abd_8341_c4100fe02bc6 + mwaf1ac248_ce03_4603_9d65_1fe21c3c7ae1)
   with mw82ec0b64_de6b_44d3_812c_73a90251951b (Vm) = 20.1 molecule/second, mw8f8de100_f49f_4abd_8341_c4100fe02bc6 (Km) = 10.05 molecule
4. reaction_8: Inflammatory cytokine genes + NF-kB => IL6 + IL23 + IL1B + NF-kB
   rate = mw0201c57e_4444_4ec8_9492_117585fed6df * mw59e9a69c_9c85_4b20_94c5_a5ffa6d7b713^mwb7dcae88_ddef_4ec0_835e_5fab158cf6b2 / (mwdbbc1ba3_49da_4405_b9ac_851f4d1f1fe8 + mw59e9a69c_9c85_4b20_94c5_a5ffa6d7b713^mwb7dcae88_ddef_4ec0_835e_5fab158cf6b2)
   with mw0201c57e_4444_4ec8_9492_117585fed6df (Vm) = 40 molecule/second, mwb7dcae88_ddef_4ec0_835e_5fab158cf6b2 (n1) = 1, mwdbbc1ba3_49da_4405_b9ac_851f4d1f1fe8 (Km) = 20 molecule
5. reaction_9: IL-1R + IL1B => IL-1 complex
   rate = mw101caacc_16b5_4515_a718_645eef67b5c3 * mwc691fb70_2e1b_49e4_be68_ed2e61b08bb7 * mw681d078a_60bc_4519_a039_a1a7c345ba67
   with mw101caacc_16b5_4515_a718_645eef67b5c3 (kForward1) = 2.51e-06 1/(molecule*second)
6. reaction_11: IL23 + IL23R-IL12RB => IL23 complex
   rate = mw08df8fe9_29b3_4721_9985_c635347d0c71 * mw63cfcf49_9525_4440_927a_38b5832c0ad9 * mwdeee7f1c_e7d9_45e9_87ed_e0599f31d1c6
   with mw08df8fe9_29b3_4721_9985_c635347d0c71 (kForward1) = 2.51e-06 1/(molecule*second)
7. reaction_12: IL23 complex => JAK2/TYK2 [CD4+to Th17]
   rate = mwb8a2e232_95b5_4915_a474_ec4793cc7894 * mw2a5d17dd_4bae_4313_a13d_2c1dca5bff84 / (mweb874d71_31f9_461d_8b20_bd647021c107 + mw2a5d17dd_4bae_4313_a13d_2c1dca5bff84)
   with mwb8a2e232_95b5_4915_a474_ec4793cc7894 (Vm1) = 40 molecule/second, mweb874d71_31f9_461d_8b20_bd647021c107 (Km1) = 20 molecule
8. reaction_13: IL6 + ILR-GP130 => IL6 complex [CD4+to Th17]
   rate = mw4e334d51_f465_4c46_ba9b_7bb8411c94b8 * mw6a715e2c_18b5_4c9e_99a9_03f6db8df88b * mw97a57c40_7f69_4311_afc4_800142b23283
   with mw4e334d51_f465_4c46_ba9b_7bb8411c94b8 (kForward1) = 2.51e-06 1/(molecule*second)
9. reaction_14: IL6R-GP130 + IL6 => IL6 complex [Macrophage]
   rate = mw99fc3152_f9e9_49f0_81f1_bfd9c67d20a3 * mwc600e32e_1693_434c_b94e_572a15b12bb8 * mw6a715e2c_18b5_4c9e_99a9_03f6db8df88b
   with mw99fc3152_f9e9_49f0_81f1_bfd9c67d20a3 (kForward1) = 2.51e-06 1/(molecule*second)
10. reaction_15: IL6 complex [CD4+to Th17] => JAK1/2 [CD4+to Th17]
   rate = mwb1c30a73_9bea_4993_b921_63c114a2b992 * mw6a02b25f_0855_4423_b8ed_801f29212723 / (mwb2d2a1e9_6f72_4b14_a85d_db23c625f685 + mw6a02b25f_0855_4423_b8ed_801f29212723)
   with mwb1c30a73_9bea_4993_b921_63c114a2b992 (Vm1) = 40 molecule/second, mwb2d2a1e9_6f72_4b14_a85d_db23c625f685 (Km1) = 10 molecule
11. reaction_16: JAK2/TYK2 [CD4+to Th17] => STAT3 [CD4+to Th17]
   rate = mw604c8a89_fb7b_4f33_b204_5ecf4b0f0360 * mw056d4ad1_aaff_4844_acab_fe481e106c34 / (mw2104be7b_0edd_4a7c_b2fa_332e370ce43c + mw056d4ad1_aaff_4844_acab_fe481e106c34)
   with mw604c8a89_fb7b_4f33_b204_5ecf4b0f0360 (Vm1) = 40.1 molecule/second, mw2104be7b_0edd_4a7c_b2fa_332e370ce43c (Km1) = 20 molecule
12. reaction_17: JAK1/2 [CD4+to Th17] => STAT3 [CD4+to Th17]
   rate = mwa1c1ee92_9f7e_470d_a944_169922dbdbdd * mwf868cce4_2922_45c6_a199_4b77b42d517a / (mw97feb06d_f648_4d94_86b3_155c5f3aa212 + mwf868cce4_2922_45c6_a199_4b77b42d517a)
   with mwa1c1ee92_9f7e_470d_a944_169922dbdbdd (Vm1) = 40.1 molecule/second, mw97feb06d_f648_4d94_86b3_155c5f3aa212 (Km1) = 20 molecule
13. reaction_18: STAT3 [CD4+to Th17] + rorgt Gene => RORgt + STAT3 [CD4+to Th17]
   rate = mwed05b95a_4f0b_48fd_bda1_138e32d39b7d * mwb9c3e066_124d_4aa6_9387_b490d5549814^mwe7286c80_9fda_47c5_9892_155056bd3f5d / (mw7ee796a0_bf1c_4888_ba97_d8ca5c3e4bf0 + mwb9c3e066_124d_4aa6_9387_b490d5549814^mwe7286c80_9fda_47c5_9892_155056bd3f5d)
   with mwed05b95a_4f0b_48fd_bda1_138e32d39b7d (Vm1) = 45.2 molecule/second, mwe7286c80_9fda_47c5_9892_155056bd3f5d (n1) = 1, mw7ee796a0_bf1c_4888_ba97_d8ca5c3e4bf0 (Kp1) = 22.5 molecule
14. reaction_19: RORgt + IL17 gene => IL-17A/F + RORgt
   rate = mw9df4f788_1a63_4686_ac61_0720d5a8cfde * mw5d0b1b89_ddcc_402b_9f5e_704fe85c5cd1^mw6b9435a4_fc25_452d_a732_be2e7dbe2af7 / (mwb834a967_999e_4d54_83e1_fa88fafcec89 + mw5d0b1b89_ddcc_402b_9f5e_704fe85c5cd1^mw6b9435a4_fc25_452d_a732_be2e7dbe2af7)
   with mw9df4f788_1a63_4686_ac61_0720d5a8cfde (Vm1) = 45 molecule/second, mw6b9435a4_fc25_452d_a732_be2e7dbe2af7 (n1) = 1, mwb834a967_999e_4d54_83e1_fa88fafcec89 (Kp1) = 22.5 molecule
15. reaction_20: IL-17A/F + IL-17RA/C => IL-17 complex
   rate = mw791cfd72_27bb_4079_a69c_0e6228846f4f * mw6de6416f_3bf9_4fee_a8d6_70f2330f6c2a * mw4f5ea994_cce2_4945_818b_f7d0dd04bb30
   with mw791cfd72_27bb_4079_a69c_0e6228846f4f (kForward1) = 2.5e-06 1/(molecule*second)
16. reaction_21: IL-17 complex => ACT1
   rate = mw6893e66d_c1eb_4a40_ae9e_6a8ca7bc73e0 * mwa03ffd43_de5f_429b_9511_5706e7de8c59 / (mw16f7d0a6_428f_4c8c_9cd6_affec5d0121d + mwa03ffd43_de5f_429b_9511_5706e7de8c59)
   with mw6893e66d_c1eb_4a40_ae9e_6a8ca7bc73e0 (Vm1) = 40.3 molecule/second, mw16f7d0a6_428f_4c8c_9cd6_affec5d0121d (Km1) = 20 molecule
17. reaction_22: ACT1 => TRAF6 [Macrophage]
   rate = mw4c5429d5_7c85_448b_8fa0_343462b43477 * mw4fbdfb92_28dc_483a_81ec_369aff30f8a1 / (mw5c55f636_bdbc_4be5_9b39_1b63ce4d9c0e + mw4fbdfb92_28dc_483a_81ec_369aff30f8a1)
   with mw4c5429d5_7c85_448b_8fa0_343462b43477 (Vm1) = 40.3 molecule/second, mw5c55f636_bdbc_4be5_9b39_1b63ce4d9c0e (Km1) = 20.1 molecule
18. reaction_23: TRAF6 [Macrophage] => TAK1 [Macrophage]
   rate = mwc7e1434c_4d4b_4c75_a109_b406c6616e7d * mw6e2492eb_316f_4b5c_bcc1_d32f89ee6eec / (mw1ec4f0ad_d579_43ee_b4de_b4caca4a31a6 + mw6e2492eb_316f_4b5c_bcc1_d32f89ee6eec)
   with mwc7e1434c_4d4b_4c75_a109_b406c6616e7d (Vm1) = 40.3 molecule/second, mw1ec4f0ad_d579_43ee_b4de_b4caca4a31a6 (Km1) = 20.1 molecule
19. reaction_24: TAK1 [Macrophage] => NEMO complex [Macrophage]
   rate = mwf04e9bb9_d833_4c63_8c56_7e3dc35b06b8 * mwe8642a1f_3bd7_45c3_9495_530071000d17 / (mwb073c137_533a_48ee_b42a_b72a5dd92794 + mwe8642a1f_3bd7_45c3_9495_530071000d17)
   with mwf04e9bb9_d833_4c63_8c56_7e3dc35b06b8 (Vm1) = 40.3 molecule/second, mwb073c137_533a_48ee_b42a_b72a5dd92794 (Km1) = 20.1 molecule
20. reaction_26: TRAF6 [Macrophage] => MAPKK3
   rate = mwe5b6dc42_b96d_41e2_9c82_7f4b6948831d * mw6e2492eb_316f_4b5c_bcc1_d32f89ee6eec / (mw26ff9f92_5936_4742_aa9a_277c21b76a1c + mw6e2492eb_316f_4b5c_bcc1_d32f89ee6eec)
   with mwe5b6dc42_b96d_41e2_9c82_7f4b6948831d (Vm1) = 40.3 molecule/second, mw26ff9f92_5936_4742_aa9a_277c21b76a1c (Km1) = 20 molecule
21. reaction_27: MAPKK3 => MEK1/2
   rate = mw651f9ed1_e712_4f4a_886b_2221113727a2 * mwad9843c7_7f06_46ab_a583_a74252c53fdd / (mw2086b388_9ed9_4905_94dd_e79356df297b + mwad9843c7_7f06_46ab_a583_a74252c53fdd)
   with mw651f9ed1_e712_4f4a_886b_2221113727a2 (Vm1) = 40 molecule/second, mw2086b388_9ed9_4905_94dd_e79356df297b (Km1) = 20 molecule
22. reaction_28: MEK1/2 => ERK
   rate = mw5b836384_3183_46f6_b115_a5255cf67b10 * mwff7c2740_1910_4ea5_beb4_410ff8d02a62 / (mw5728e1b6_080c_4728_a438_ee482a413063 + mwff7c2740_1910_4ea5_beb4_410ff8d02a62)
   with mw5b836384_3183_46f6_b115_a5255cf67b10 (Vm1) = 40.3 molecule/second, mw5728e1b6_080c_4728_a438_ee482a413063 (Km1) = 20 molecule
23. reaction_29: ERK => AP1
   rate = mw4dda42a5_538c_4533_84a1_834253899501 * mw3efb1518_72f1_43cf_8a19_d206d8046ad8^mw85d04dbb_9520_4793_96cd_1ebdf377f6cd / (mw6dcd3de8_e2ea_4a41_9d71_141686152137 + mw3efb1518_72f1_43cf_8a19_d206d8046ad8^mw85d04dbb_9520_4793_96cd_1ebdf377f6cd)
   with mw4dda42a5_538c_4533_84a1_834253899501 (Vm1) = 40.3 molecule/second, mw85d04dbb_9520_4793_96cd_1ebdf377f6cd (n1) = 1, mw6dcd3de8_e2ea_4a41_9d71_141686152137 (Kp1) = 20 molecule
24. reaction_30: TAK1 [Macrophage] => C/EBP BETA
   rate = mw8c147765_115b_4ea5_817a_b0492c2e3282 * mwe8642a1f_3bd7_45c3_9495_530071000d17^mwddf1e3db_c853_4666_b34b_cf35bef28b75 / (mw3d68860b_7179_4e05_adb4_1bcefd1667a2 + mwe8642a1f_3bd7_45c3_9495_530071000d17^mwddf1e3db_c853_4666_b34b_cf35bef28b75)
   with mw8c147765_115b_4ea5_817a_b0492c2e3282 (Vm1) = 40.3 molecule/second, mwddf1e3db_c853_4666_b34b_cf35bef28b75 (n1) = 1, mw3d68860b_7179_4e05_adb4_1bcefd1667a2 (Kp1) = 20.1 molecule
25. reaction_31: NF-KB + SPHK gene => SPHK + NF-KB
   rate = mwb84c10b9_4b7f_474b_9982_06acd036f8cf * mw74a3ab89_e2b4_42ea_82ee_0f387b68b783^mwb233fbf4_6dc2_4c26_a8a8_b5516a1fb7b3 / (mw60403359_bdeb_4c08_9c33_f03f31b1abd6 + mw74a3ab89_e2b4_42ea_82ee_0f387b68b783^mwb233fbf4_6dc2_4c26_a8a8_b5516a1fb7b3)
   with mwb84c10b9_4b7f_474b_9982_06acd036f8cf (Vm1) = 12 molecule/second, mwb233fbf4_6dc2_4c26_a8a8_b5516a1fb7b3 (n1) = 1, mw60403359_bdeb_4c08_9c33_f03f31b1abd6 (Kp1) = 6 molecule
26. reaction_32: IL6 complex [Macrophage] => JAK1/2 [Macrophage]
   rate = mw035fcdc4_1943_4f24_b440_881232108c92 * mwbfd72533_ff72_4fde_9c26_fb9b0942b8cb / (mwcf1a72bd_48e5_41ca_bf80_b9d70650fd63 + mwbfd72533_ff72_4fde_9c26_fb9b0942b8cb)
   with mw035fcdc4_1943_4f24_b440_881232108c92 (Vm1) = 40 molecule/second, mwcf1a72bd_48e5_41ca_bf80_b9d70650fd63 (Km1) = 20 molecule
27. reaction_33: JAK1/2 [Macrophage] => STAT3 [Macrophage]
   rate = mw165fade9_2575_49c5_bd6b_0f42db13207f * mwc02c7a67_e43e_4160_979d_82ac22ddcc24 / (mw702b78cc_8df5_4122_ac3a_aaaa2d49e7e7 + mwc02c7a67_e43e_4160_979d_82ac22ddcc24)
   with mw165fade9_2575_49c5_bd6b_0f42db13207f (Vm1) = 40 molecule/second, mw702b78cc_8df5_4122_ac3a_aaaa2d49e7e7 (Km1) = 20 molecule
28. reaction_34: STAT3 [Macrophage] => STAT3 [NUCLEUS]
   rate = mw79dd42ea_8cd6_46e5_962f_3bbf6f077630 * mw7df0d9f9_f3bb_422a_98e5_d498c758666b
   with mw79dd42ea_8cd6_46e5_962f_3bbf6f077630 (kForward1) = 0.01 1/second
29. reaction_35: STAT3 [NUCLEUS] + S1PR Gene => S1PRS + STAT3 [NUCLEUS]
   rate = mwcf0f0c13_67b7_4471_b076_4456d23fbd7a * mw01b1f808_4a61_44b2_a2df_12b0723f937b^mw0e921c49_9d6c_4058_8b34_222375d061e7 / (mwe98dbb7d_5c19_484a_87bf_e027f3a24368 + mw01b1f808_4a61_44b2_a2df_12b0723f937b^mw0e921c49_9d6c_4058_8b34_222375d061e7)
   with mwcf0f0c13_67b7_4471_b076_4456d23fbd7a (Vm1) = 12 molecule/second, mw0e921c49_9d6c_4058_8b34_222375d061e7 (n1) = 1, mwe98dbb7d_5c19_484a_87bf_e027f3a24368 (Kp1) = 6 molecule
30. reaction_36: Inflammatory Cytokine Gene + NF-KB + AP1 + C/EBP BETA => GMCSF [Macrophage] + IL-1B + IL-6 + CXCL + NF-KB + AP1 + C/EBP BETA
   rate = mw4ce0e64d_1212_4574_a9a1_2dfabe6f16c6 * mw86b4d224_0c26_4aac_948b_1d5376468081^mwb879d925_84a8_4074_b1c6_1bfb29a7b427 / (mwa0d4485e_8180_4121_9c8a_16d991d2509e + mw86b4d224_0c26_4aac_948b_1d5376468081^mwb879d925_84a8_4074_b1c6_1bfb29a7b427)
   with mw4ce0e64d_1212_4574_a9a1_2dfabe6f16c6 (Vm) = 12 molecule/second, mwb879d925_84a8_4074_b1c6_1bfb29a7b427 (n) = 1, mwa0d4485e_8180_4121_9c8a_16d991d2509e (Km) = 6 molecule
31. reaction_37: IL23 + IL-23R => IL23-complex
   rate = mwe12c0ded_069d_4664_b90d_1ab7a6a56d70 * mw63cfcf49_9525_4440_927a_38b5832c0ad9 * mw40e4d9d9_af4e_4075_a4a8_019e8c1cf732
   with mwe12c0ded_069d_4664_b90d_1ab7a6a56d70 (kforward) = 2.51e-06 1/(molecule*second)
32. reaction_38: IL23-complex => JAK2/TYK2 [Macrophage]
   rate = mw6b4d57b6_bf13_41a9_a96f_a50d06b0351e * mw81fe5830_a9d5_4fe8_9d47_35a293e2fc79 / (mwdcacc884_fd50_425f_acd9_8c81225357c4 + mw81fe5830_a9d5_4fe8_9d47_35a293e2fc79)
   with mw6b4d57b6_bf13_41a9_a96f_a50d06b0351e (Vm1) = 40 molecule/second, mwdcacc884_fd50_425f_acd9_8c81225357c4 (Km1) = 20 molecule
33. reaction_39: JAK2/TYK2 [CD4+to Th17] => SATB1 [CD4+to Th17]
   rate = mw9274b443_1055_4c01_a212_7866c1f572f6 * mw056d4ad1_aaff_4844_acab_fe481e106c34 / (mw259c6acd_0d35_4566_9f94_c1853880483a + mw056d4ad1_aaff_4844_acab_fe481e106c34)
   with mw9274b443_1055_4c01_a212_7866c1f572f6 (Vm1) = 41 molecule/second, mw259c6acd_0d35_4566_9f94_c1853880483a (Km1) = 20 molecule
34. reaction_40: SATB1 [CD4+to Th17] + BHLEHE40 [CD4+to Th17] => GMCSF [CD4+to Th17] + SATB1 [CD4+to Th17]
   rate = mw9d4efa88_f83a_4eab_8243_bb934db21889 * mwd5b51bcf_7a31_4b3e_9616_215940d20584^mwe4f3fd81_d371_4061_b105_29c62417b16f / (mw02aee2f1_0855_4c04_8dd5_c6d1d8c06b73 + mwd5b51bcf_7a31_4b3e_9616_215940d20584^mwe4f3fd81_d371_4061_b105_29c62417b16f)
   with mw9d4efa88_f83a_4eab_8243_bb934db21889 (Vm1) = 40 molecule/second, mwe4f3fd81_d371_4061_b105_29c62417b16f (n1) = 0, mw02aee2f1_0855_4c04_8dd5_c6d1d8c06b73 (Kp1) = 20 molecule
35. reaction_42: JAK2/TYK2 [Macrophage] => SATB1 [Macrophage]
   rate = mw0643a8e8_383c_4dec_85dd_edfd72ae0e93 * mw288646e6_57db_4d28_9cff_e90d737852e2 / (mw4b8e6676_7255_4c6f_a76b_292c4642caaf + mw288646e6_57db_4d28_9cff_e90d737852e2)
   with mw0643a8e8_383c_4dec_85dd_edfd72ae0e93 (Vm1) = 40 molecule/second, mw4b8e6676_7255_4c6f_a76b_292c4642caaf (Km1) = 20 molecule
36. reaction_41: SATB1 [Macrophage] => SATB1 [NUCLEUS]
   rate = mwcdfec935_c91d_436f_940d_cacb4e6fa284 * mw8ae0d5fe_2e68_4226_a9f9_3445fa52fdf5
   with mwcdfec935_c91d_436f_940d_cacb4e6fa284 (kForward1) = 0.01 1/second
37. reaction_43: SATB1 [NUCLEUS] + BHLEHE40 [NUCLEUS] => GMCSF [Macrophage] + SATB1 [NUCLEUS]
   rate = mw003d0706_5674_4807_9f0b_2fd0aed7d59d * mw1fd92019_ce28_4146_9c29_941cf8f14972^mwdb36ec04_8589_4d8e_a648_7c9b342c4d89 / (mw78b9c80e_d8b5_45d7_abcc_6344222a7954 + mw1fd92019_ce28_4146_9c29_941cf8f14972^mwdb36ec04_8589_4d8e_a648_7c9b342c4d89)
   with mw003d0706_5674_4807_9f0b_2fd0aed7d59d (Vm1) = 12 molecule/second, mwdb36ec04_8589_4d8e_a648_7c9b342c4d89 (n1) = 1, mw78b9c80e_d8b5_45d7_abcc_6344222a7954 (Kp1) = 6 molecule
38. reaction_44: Serine+palmitoyl-Co-A + SPT => 3-Ketosphinganine + SPT
   rate = mwfc7362ac_b632_45d4_9301_8646b797b2ef * mw3df35cc3_1f58_463e_a9e6_7ce35aad6ba5 / (mw574562f7_31cf_459d_b794_dd8546a84de4 + mw3df35cc3_1f58_463e_a9e6_7ce35aad6ba5)
   with mwfc7362ac_b632_45d4_9301_8646b797b2ef (Vm1) = 11.1 molecule/second, mw574562f7_31cf_459d_b794_dd8546a84de4 (Km1) = 5.5 molecule
39. reaction_45: 3-Ketosphinganine + KDSR => Sphinganine + KDSR
   rate = mw52cf037f_fd71_4acd_8774_4acb9020bd1b * mwb30f7ca3_4a0d_458d_a3a0_3f019e887e2d / (mw07a45122_b150_4811_b9d3_0d7101ae0cf0 + mwb30f7ca3_4a0d_458d_a3a0_3f019e887e2d)
   with mw52cf037f_fd71_4acd_8774_4acb9020bd1b (Vm1) = 10 molecule/second, mw07a45122_b150_4811_b9d3_0d7101ae0cf0 (Km1) = 5 molecule
40. reaction_46: Sphinganine + CS => Dihydroceremide + CS
   rate = mwb7bd8cdf_0537_415d_9455_953de068d920 * mw7a1296b3_80f3_4b0b_bda8_77e3e9e1271f / (mw37732c35_7a31_4961_aa0a_389bb3159889 + mw7a1296b3_80f3_4b0b_bda8_77e3e9e1271f)
   with mwb7bd8cdf_0537_415d_9455_953de068d920 (Vm1) = 10 molecule/second, mw37732c35_7a31_4961_aa0a_389bb3159889 (Km1) = 5 molecule
41. reaction_47: Dihydroceremide + DEGS => Ceremide [ENDOPLASMIC RETICULUM] + DEGS
   rate = mwd8b3e4e9_ed52_48f1_95cb_be64f2932d02 * mwe004ba81_b923_47cf_8363_221a93725f9f / (mw16f9b92b_e47f_4fc2_bcb0_8cdfb80b6f61 + mwe004ba81_b923_47cf_8363_221a93725f9f)
   with mwd8b3e4e9_ed52_48f1_95cb_be64f2932d02 (Vm1) = 10 molecule/second, mw16f9b92b_e47f_4fc2_bcb0_8cdfb80b6f61 (Km1) = 5 molecule
42. reaction_48: Ceremide [ENDOPLASMIC RETICULUM] => Ceremide [GOLGI COMPLEX]
   rate = mwcc451b72_396a_4306_aa6f_71eeb5fabbb5 * mw25e9903a_aebf_4af6_9428_c532cc75d779
   with mwcc451b72_396a_4306_aa6f_71eeb5fabbb5 (kForward1) = 0.01 1/second
43. reaction_49: Ceremide [GOLGI COMPLEX] + CDase => Sphingosine [GOLGI COMPLEX] + CDase
   rate = mwc7f3c292_ea85_4970_a9f8_91ac86637461 * mw384fe390_9748_40ad_8647_33bb105de42c / (mw88a03d69_e1a8_4ed8_a409_153d882caa3f + mw384fe390_9748_40ad_8647_33bb105de42c)
   with mwc7f3c292_ea85_4970_a9f8_91ac86637461 (Vm1) = 10.1 molecule/second, mw88a03d69_e1a8_4ed8_a409_153d882caa3f (Km1) = 5 molecule
44. reaction_50: Sphingosine [GOLGI COMPLEX] => Sphingosine [Macrophage]
   rate = mw42e8c543_ca27_45e4_9806_7d478c8258e8 * mwde3a223c_bb7c_43b1_85d1_327ef467c686
   with mw42e8c543_ca27_45e4_9806_7d478c8258e8 (kForward1) = 0.01 1/second
45. reaction_51: Sphingosine [Macrophage] + SPHK => Sphingosine-1-phosphate + SPHK
   rate = mw49f5e2e1_ecc9_468c_b605_eec5478833be * mw98f6709a_0d7c_4570_8af7_34f4b057f383 / (mwa28f96e7_aa78_4c92_ba90_4071f4eea17a + mw98f6709a_0d7c_4570_8af7_34f4b057f383)
   with mw49f5e2e1_ecc9_468c_b605_eec5478833be (Vm1) = 10.1 molecule/second, mwa28f96e7_aa78_4c92_ba90_4071f4eea17a (Km1) = 5 molecule
46. reaction_52: LPG [Macrophage] + TLR4/6 => LPG-TLR complex [Macrophage]
   rate = mwd1626bf2_0b5c_49d9_83da_9ab7f806290f * mw9a48af96_ca77_4b94_b394_58552a4f2d88 * mw41589809_7023_4ee7_ac48_ed11011331c1
   with mwd1626bf2_0b5c_49d9_83da_9ab7f806290f (kForward1) = 1e-05 1/(molecule*second)
47. reaction_53: LPG-TLR complex [Macrophage] => MyD88 [Macrophage]
   rate = mw79c33ef1_1733_4d65_973d_37bec09675a6 * mw19dd07d5_cc6e_4916_a727_50825b1f57e5 / (mwa88ae103_d42c_424a_9c16_3f0f1e411f0b + mw19dd07d5_cc6e_4916_a727_50825b1f57e5)
   with mw79c33ef1_1733_4d65_973d_37bec09675a6 (Vm1) = 10.1 molecule/second, mwa88ae103_d42c_424a_9c16_3f0f1e411f0b (Km1) = 5 molecule
48. reaction_2: LPG-TLR complex [Infected cell] => MyD88 [Infected cell]
   rate = mw1e7afc94_7673_4600_a0b9_6bcdaf824936 * mw3d4055f8_c490_4463_911f_eed820b1323c / (mw47bfc4ce_fadd_492d_b477_469ee6e5cb3f + mw3d4055f8_c490_4463_911f_eed820b1323c)
   with mw1e7afc94_7673_4600_a0b9_6bcdaf824936 (Vm1) = 50.5 molecule/second, mw47bfc4ce_fadd_492d_b477_469ee6e5cb3f (Km1) = 25.25 molecule
49. reaction_3: MyD88 [Infected cell] => IRAK1/4 [Infected cell]
   rate = mwefd116f1_539f_404f_ba8c_875f08ea371d * mwc4164d07_8269_4b39_b8af_6c1b22eee1ea / (mw4c96cbf0_48c7_497a_8279_cd5629cfd84b + mwc4164d07_8269_4b39_b8af_6c1b22eee1ea)
   with mwefd116f1_539f_404f_ba8c_875f08ea371d (Vm1) = 50.5 molecule/second, mw4c96cbf0_48c7_497a_8279_cd5629cfd84b (Km1) = 25.25 molecule
50. reaction_4: IRAK1/4 [Infected cell] => TRAF6 [Infected cell]
   rate = mwd28c1520_b21b_42f1_bc5f_ca78bd5975ad * mw21d5a961_4d66_4509_88cd_c983fa74e314 / (mwc4e87725_af40_485e_98aa_6c5939ecb8bc + mw21d5a961_4d66_4509_88cd_c983fa74e314)
   with mwd28c1520_b21b_42f1_bc5f_ca78bd5975ad (Vm1) = 20.1 molecule/second, mwc4e87725_af40_485e_98aa_6c5939ecb8bc (Km1) = 10.5 molecule
51. reaction_7: NEMO complex [Infected cell] => NF-kB
   rate = mw139191b1_5bfa_41a0_bb85_87de5845e2ba * mw184ca6f3_fdbe_4e73_99b7_0dcc8c39b4d1 / (mw0dcfcf2e_02ea_49fb_8bbd_190de2db5c02 + mw184ca6f3_fdbe_4e73_99b7_0dcc8c39b4d1)
   with mw139191b1_5bfa_41a0_bb85_87de5845e2ba (Vm1) = 20 molecule/second, mw0dcfcf2e_02ea_49fb_8bbd_190de2db5c02 (Km1) = 10 molecule
52. reaction_10: IL-1 complex => MyD88 [Infected cell]
   rate = mw14879aaa_8363_4a26_b159_42c196b7249a * mwdaa3b230_65a4_4f6a_9efa_4c5468ded48b
   with mw14879aaa_8363_4a26_b159_42c196b7249a (kForward1) = 0.01 1/second
53. reaction_25: NEMO complex [Macrophage] => NF-KB
   rate = mw5fe56679_0e04_48f8_ad9c_0ee5a0c343e2 * mwb1a3ff05_40b3_47af_8458_3596f68110d6 / (mw45a43c80_6915_4313_92d4_1132a507e20f + mwb1a3ff05_40b3_47af_8458_3596f68110d6)
   with mw5fe56679_0e04_48f8_ad9c_0ee5a0c343e2 (Vm1) = 40 molecule/second, mw45a43c80_6915_4313_92d4_1132a507e20f (Km1) = 20 molecule
54. reaction_54: MyD88 [Macrophage] => IRAK1/4 [Macrophage]
   rate = mw64dc59d0_557c_4e59_b36e_cf1f030793d9 * mwc80570be_624b_47af_9512_bd0e42b2896e / (mwac702c52_b4f6_465f_9aaf_82b4cf3d3f9e + mwc80570be_624b_47af_9512_bd0e42b2896e)
   with mw64dc59d0_557c_4e59_b36e_cf1f030793d9 (Vm1) = 50 molecule/second, mwac702c52_b4f6_465f_9aaf_82b4cf3d3f9e (Km1) = 25 molecule
55. reaction_55: IRAK1/4 [Macrophage] => TRAF6 [Macrophage]
   rate = mw7fc82b3f_6e23_4ced_babf_33d502dee7cf * mw18358dfa_4279_4c36_903a_e237d66e1e5f / (mwc3fa8517_b7d5_4138_8134_98450ebc80f1 + mw18358dfa_4279_4c36_903a_e237d66e1e5f)
   with mw7fc82b3f_6e23_4ced_babf_33d502dee7cf (Vm1) = 20 molecule/second, mwc3fa8517_b7d5_4138_8134_98450ebc80f1 (Km1) = 10 molecule
56. reaction_56: STAT3 [NUCLEUS] + SOCS3 gene => SOCS3 + STAT3 [NUCLEUS]
   rate = mwfe71728d_86f2_47c7_954d_908b3aeb32d5 * mw42673dd0_509b_467b_8036_039ab06d974d^mw6ee79be8_f5f1_4583_a11b_aeaabe5ddc21 / (mw67d69025_092b_457b_a204_c70e8d72d1be + mw42673dd0_509b_467b_8036_039ab06d974d^mw6ee79be8_f5f1_4583_a11b_aeaabe5ddc21)
   with mwfe71728d_86f2_47c7_954d_908b3aeb32d5 (Vm1) = 106 molecule/second, mw6ee79be8_f5f1_4583_a11b_aeaabe5ddc21 (n1) = 1, mw67d69025_092b_457b_a204_c70e8d72d1be (Kp1) = 53
57. reaction_57: SOCS3 + JAK1/2 [Macrophage] => Controlled cytokine signaling + SOCS3
   rate = mw053a2f15_2d3f_4a26_ae0c_0c814042e337 * mwc02c7a67_e43e_4160_979d_82ac22ddcc24 / ((mwa0904fd2_800d_4416_96f8_d330b1fede50 + mwc02c7a67_e43e_4160_979d_82ac22ddcc24) * (1 + mw9c79433e_b104_4aab_9cb4_52a4c9044929 / mw7ca28782_0f3c_4f05_9244_2693f2389852))
   with mw053a2f15_2d3f_4a26_ae0c_0c814042e337 (Vm1) = 100 molecule/second, mwa0904fd2_800d_4416_96f8_d330b1fede50 (Ks1) = 10 molecule, mw7ca28782_0f3c_4f05_9244_2693f2389852 (Ki1) = 5 molecule

This is Immunological Healthy State Model of Sphingolipids with IL-6/IL-17/IL-23 immune axis in L.major infection (BioModels MODEL2301110002).

Publication: PMID 36494028

In Healthy State, we demonstrated the controlled expression of sphingolipids and the controlled IL-6,IL-17,IL-23 cytokines signalling via SOCS3 mediated regulation.
Publication: Decoding systems immunological model of sphingolipids with IL-6/IL-17/IL-23 axes in L. major infection | Shailza Singh, Diksha Jawale, Shweta Khandibharad | Biochim Biophys Acta Mol Cell Biol Lipids , 2/ 2023 , Volume 1868 , Issue 2 , pages: 17 , PubMed ID: 36494028 | National Centre for Cell Science, Pune | IL-6, IL-17, IL-23 and IL-1β are the crucial cytokines controlling inflammatory and immune response during L. major infection. During cutaneous leishmaniasis, an important T helper cell type CD4+ Th17 subset plays a deterministic role in lesion formation through channelling infected macrophages and production of IL-1β, IL-6, IL-23 and IFN-γ. Ceramide derived sphingosine precursors may assist in pro-inflammatory cytokine response. However, the role of these metabolites in inflammation with pleiotropic pro-inflammatory cytokines in L. major infection is unknown. The present study indicates IL-6/IL-17/IL-23 and SPHK1-S1P-S1PRs signaling axes with the overexpression of SATB1 aiding in disease progression. Targeting SATB1 might modulate the secretion of pro-inflammatory cytokines and abnormal immune functioning, thereby killing the intracellular parasite. Systems immunological methods assisted in a step towards identifying the key to the mystery of crucial components and serving as an approach for therapeutic intervention in L. major infection